Organism: Borrelia recurrentis (strain A1)

Sub-pathway: AMP from ADP
Step 1 of 1: Adenylate kinase, gene adk (BRE_415), UniProt B5RRM3, EC 2.7.4.3
  AMP + ATP = 2 ADP [RHEA:12973]
  Location: Cytoplasm
  Evidence for the pathway: by sequence model

Pathway: AMP biosynthesis via salvage pathway (purine metabolism) in Borrelia recurrentis (strain A1).
